SBML model, repository matthiaskoenig/sbmlutils: OneCellTwoOsc.ode

XPP model
This model was converted from XPP ode format to SBML using sbmlutils-0.1.5a6.
# default: gnap=2,gcan=0.7,I=1 (SD-Burst)
# AUGUST 2010 # cell is combination of Nap and CaN burster (Can closed-cell model with ER in dendrtes) # NaP burster is from from Butera, 1999; setting gcan=0 reproduce Butera 1999 model # Frequency of Ca oscillations controlled by either Catot or I (larger values - faster bursting)
# units: V = mV; Cm = pF; g = uS
minf=1/(1+exp((v-vm) /sm)) ninf=1/(1+exp((v-vn) /sn)) minfp=1/(1+exp((v-vmp)/smp)) hinf=1/(1+exp((v-vh) /sh))
taun=taunb/cosh((v-vn)/(2*sn)) tauh=tauhb/cosh((v-vh)/(2*sh))
I_na=gna*minf^3*(1-n)*(v-vna) I_k=gk*n^4*(v-Vk) I_nap=gnap*minfp*h*(v-vna) I_l =gl*(v-vleaks)
# Equations for CaN current caninf =1/(1+(Kcan/C)^ncan) I_can=gcan*caninf*(v-vna)
#Fluxes in and out of ER # l is fraction of open IP3 channels J_ER_in=(LL + P*( (I*C*l)/( (I+Ki)*(C+Ka) ) )^3 )*(Ce - C) J_ER_out=Ve*C^2/(Ke^2+C^2) Ce = (Ct - C)/sigma
# Equations v'= (-I_k - I_na-I_nap-I_l-I_aps-I_can)/Cms n'= (ninf-n)/taun h'= (hinf-h)/tauh C' = fi*( J_ER_in- J_ER_out) l' = A*( Kd - (C + Kd)*l )
# Auxilary variables aux Ce=Ce aux ican=I_can aux inaps=I_nap
#Initial conditions
v(0)=-50 n(0)=0.004 h(0)=0.33 C(0)=0.03 l(0)=0.93
# Voltage parameters par Cms=21, I_aps=0 num vna=50,vk=-85, vleaks=-58 num vm=-34,vn=-29, vmp=-40, vh=-48 num sm=-5, sn=-4, smp=-6, sh=5 num taunb=10, tauhb=10000, par gk=11.2, gna=28, gnap=2,gl=2.3
# Ca parameters par Kcan=0.74, ncan=0.97,gcan=0.7 par I=1 par Ct=1.25 par fi=0.000025 num LL=0.37 par P=31000 par Ki=1.0 par Ka=0.4 par Ve=400 par Ke=0.2 par A=0.005 par Kd=0.4 par sigma=0.185
@ dt=0.1,total=10000,meth=qualrk,xp=t,yp=v @ xlo=0,xhi=10000,ylo=-60,yhi=10.,bound=500001,maxstor=5000001
done
This file has been produced by sbmlutils.
Copyright © 2017 Matthias Koenig
Redistribution and use of any part of this model, with or without modification, are permitted provided that the following conditions are met:
Redistributions of this SBML file must retain the above copyright notice, this list of conditions and the following disclaimer.
Redistributions in a different form must reproduce the above copyright notice, this list of conditions and the following disclaimer in the documentation and/or other materials provided with the distribution.


Rules and equations
- d(v)/dt = (-I_k - I_na - I_nap - I_l - I_aps - I_can) / Cms
- d(n)/dt = (ninf - n) / taun
- d(h)/dt = (hinf - h) / tauh
- d(C)/dt = fi * (J_ER_in - J_ER_out)
- d(l)/dt = A * (Kd - (C + Kd) * l)
- minf = 1 / (1 + exp((v - vm) / sm))
- ninf = 1 / (1 + exp((v - vn) / sn))
- minfp = 1 / (1 + exp((v - vmp) / smp))
- hinf = 1 / (1 + exp((v - vh) / sh))
- taun = taunb / cosh((v - vn) / (2 * sn))
- tauh = tauhb / cosh((v - vh) / (2 * sh))
- I_na = gna * minf^3 * (1 - n) * (v - vna)
- I_k = gk * n^4 * (v - Vk)
- I_nap = gnap * minfp * h * (v - vna)
- I_l = gl * (v - vleaks)
- caninf = 1 / (1 + (Kcan / C)^ncan)
- I_can = gcan * caninf * (v - vna)
- J_ER_in = (LL + P * (I * C * l / ((I + Ki) * (C + Ka)))^3) * (Ce - C)
- J_ER_out = Ve * C^2 / (Ke^2 + C^2)
- Ce = (Ct - C) / sigma
- ican = I_can
- inaps = I_nap
- t = time

Functions
- max(x, y) = {x if x > y; otherwise y}
- min(x, y) = {x if x < y; otherwise y}
- heav(x) = {0 if x < 0; 0.5 if x = 0; 1 if x > 0}
- mod(x, y) = {x - y * ceiling(x / y) if x < 0 xor y < 0; otherwise x - y * floor(x / y)}

Parameters
v = -50; n = 0.004; h = 0.33; C = 0.03; l = 0.93; Cms = 21; I_aps = 0; vna = 50; vk = -85; vleaks = -58; vm = -34; vn = -29
vmp = -40; vh = -48; sm = -5; sn = -4; smp = -6; sh = 5; taunb = 10; tauhb = 10000; gk = 11.2; gna = 28; gnap = 2; gl = 2.3
Kcan = 0.74; ncan = 0.97; gcan = 0.7; I = 1; Ct = 1.25; fi = 2.5e-05; LL = 0.37; P = 31000; Ki = 1; Ka = 0.4; Ve = 400; Ke = 0.2
A = 0.005; Kd = 0.4; sigma = 0.185